Phototransduction (SBML model, repository biomodels-net/path2models)

Organism: Homo sapiens
Annotated as: KEGG hsa04744, GO:0009586

Model of “Phototransduction” in “Homo sapiens (human)”
Phototransduction is a biochemical process by which the photoreceptor cells generate electrical signals in response to captured photons. The vertebrate cascade starts with the absorption of photons by the photoreceptive pigments, the rhodopsins, which consist of a membrane embedded chromophore, 11-cis-retinal, and a G-protein-coupled receptor, opsin. The photon isomerizes 11-cis-retinal to all-trans-retinal which induces a structural change that activates the opsin. This triggers hydrolysis of cGMP by activating a transducinphosphodiesterase 6 (PDE6) cascade, which results in closure of the cGMP-gated cation channels (CNG) in the plasma membrane and membrane hyperpolarization. The hyperpolarization of the membrane potential of the photoreceptor cell modulates the release of neurotransmitters to downstream cells. Recovery from light involves the deactivation of the light- activated intermediates: photolyzed rhodopsin is phosphorylated by rhodopsin kinase (RK) and subsequently capped off by arrestin; GTP-binding transducin alpha subunit deactivates through a process that is stimulated by RGS9.
Original Entry
KGML comment: “Creation date: Jun 7, 2010 17:59:34 +0900 (GMT+09:00)”
KGML version was: 0.71

Compartments: Phototransduction (size 1)

Species
- CNG: symbol qual_CNG; KEGG hsa:1258; KEGG hsa:1259; GeneID 1258; GeneID 1259; OMIM:600724; OMIM:123825; Ensembl ENSG00000070729; Ensembl ENSG00000198515. Original Kegg Entry Description for “CNGB1, CNCG2, CNCG3L, CNCG4, CNG4, CNGB1B, GAR1, GARP, RCNC2, RCNCb, RCNCbeta, RP45”: cyclic nucleotide gated channel beta 1 Description for “CNGA1, CNCG, CNCG1, CNG1, RCNC1, RCNCa, RCNCalpha, RP49”: cyclic nucleotide gated channel alpha 1
- RHO: symbol qual_RHO; KEGG hsa:6010; GeneID 6010; OMIM:180380; Ensembl ENSG00000163914; UniProt P08100 RHO; hgnc HGNC:10012. Original Kegg Entry Description for “RHO, CSNBAD1, MGC138309, MGC138311, OPN2, RP4”: rhodopsin
- PDE6: symbol qual_PDE6; KEGG hsa:5145; KEGG hsa:5148; KEGG hsa:5158; GeneID 5145; GeneID 5148; GeneID 5158; OMIM:180071; OMIM:180073. Original Kegg Entry Description for “PDE6A, CGPR-A, PDEA, RP43”: phosphodiesterase 6A, cGMP-specific, rod, alpha (EC:3.1.4.35) Description for “PDE6G, DKFZp686C0587, MGC125749, PDEG, RP57”: phosphodiesterase 6G, cGMP-specific, rod, gamma (EC:3.1.4.35) Description for “PDE6B, CSNB3, CSNBAD2, PDEB, RP40, rd1”: phosphodiesterase 6B, cGMP-specific, rod, beta (EC:3.1.4.35)
- GNAT1: symbol qual_GNAT1; KEGG hsa:2779; KEGG hsa:2780; KEGG hsa:2782; KEGG hsa:2792; KEGG hsa:346562; GeneID 2779; GeneID 2780; GeneID 2782. Original Kegg Entry Description for “GNAT1, CSNBAD3, GBT1, GNATR”: guanine nucleotide binding protein (G protein), alpha transducing activity polypeptide 1 Description for “GNAT2, ACHM4, GNATC”: guanine nucleotide binding protein (G protein), alpha transducing activity polypeptide 2 Description for “GNB1”: guanine nucleotide binding protein (G protein), beta polypeptide 1 Description for “GNGT1, GNG1”: guanine nucleotide binding protein (G protein), gamma transducing activity polypeptide 1 Description for “GNAT3, GDCA”: guanine nucleotide binding protein, alpha transducing 3
- GUCY2: symbol qual_GUCY2; KEGG hsa:2986; KEGG hsa:3000; GeneID 2986; GeneID 3000; OMIM:300041; OMIM:600179; Ensembl ENSG00000101890; Ensembl ENSG00000132518. Original Kegg Entry Description for “GUCY2F, CYGF, GC-F, GUC2DL, GUC2F, RETGC-2, ROS-GC2”: guanylate cyclase 2F, retinal (EC:4.6.1.2) Description for “GUCY2D, CORD5, CORD6, CYGD, GUC1A4, GUC2D, LCA, LCA1, RCD2, RETGC-1, ROS-GC1, ROSGC, retGC”: guanylate cyclase 2D, membrane (retina-specific) (EC:4.6.1.2)
- Ca2+: symbol qual_Ca2; KEGG C00076; CHEBI:29108. Original Kegg Entry Calcium ion All given names: Calcium cation Ca2+ Calcium(2+) Calcium ion Formula: Ca
- Na+: symbol qual_Na; KEGG C01330; CHEBI:29101. Original Kegg Entry Sodium ion All given names: Sodium cation Na+ Sodium(1+) Sodium ion Formula: Na
- cGMP: symbol qual_cGMP; KEGG C00942; CHEBI:16356. Original Kegg Entry cGMP All given names: 3',5'-Cyclic GMP Guanosine 3',5'-cyclic monophosphate Guanosine 3',5'-cyclic phosphate Cyclic GMP cGMP Formula: C10H12N5O7P
- GMP: symbol qual_GMP; KEGG C00144; CHEBI:17345. Original Kegg Entry Guanylic acid All given names: GMP Guanosine 5'-phosphate Guanosine monophosphate Guanosine 5'-monophosphate Guanylic acid Formula: C10H14N5O8P
- SLC24A1: symbol qual_SLC24A1; KEGG hsa:9187; GeneID 9187; OMIM:603617; Ensembl ENSG00000074621; UniProt O60721 SLC24A1; hgnc HGNC:10975. Original Kegg Entry Description for “SLC24A1, CSNB1D, HsT17412, KIAA0702, NCKX, NCKX1, RODX”: solute carrier family 24 (sodium/potassium/calcium exchanger), member 1
- K+: symbol qual_K; KEGG C00238; CHEBI:29103. Original Kegg Entry Potassium ion All given names: Potassium cation K+ Potassium(1+) Potassium ion Formula: K
- GUCA1: symbol qual_GUCA1; KEGG hsa:2978; KEGG hsa:2979; KEGG hsa:9626; GeneID 2978; GeneID 2979; GeneID 9626; OMIM:600364; OMIM:602275. Original Kegg Entry Description for “GUCA1A, C6orf131, COD3, CORD14, GCAP, GCAP1, GUCA, GUCA1, dJ139D8.6”: guanylate cyclase activator 1A (retina) Description for “GUCA1B, DKFZp686E1183, GCAP2, GUCA2, RP48”: guanylate cyclase activator 1B (retina) Description for “GUCA1C, GCAP3, MGC120158, MGC120159”: guanylate cyclase activator 1C
- Retinol metabolism: symbol qual_Retinol_metabolism; KEGG hsa00830; GO:0006776. Original Kegg Entry Retinol metabolism - Homo sapiens (human)
- Retinal: symbol qual_Retinal; KEGG C00376; CHEBI:17898. Original Kegg Entry all-trans-Retinene All given names: Retinal Vitamin A aldehyde Retinene all-trans-Retinal all-trans-Vitamin A aldehyde all-trans-Retinene Formula: C20H28O
- 11-cis-Retinal: symbol qual_SId_1cisRetinal; KEGG C02110; CHEBI:16066. Original Kegg Entry 11-cis-Retinene All given names: 11-cis-Retinal 11-cis-Vitamin A aldehyde 11-cis-Retinene Formula: C20H28O
- RCVRN: symbol qual_RCVRN; KEGG hsa:5957; GeneID 5957; OMIM:179618; Ensembl ENSG00000109047; UniProt P35243 RCVRN; UniProt Q53XL0 RCVRN; hgnc HGNC:9937. Original Kegg Entry Description for “RCVRN, RCV1”: recoverin
- GRK: symbol qual_GRK; KEGG hsa:131890; KEGG hsa:6011; GeneID 131890; GeneID 6011; OMIM:606987; OMIM:180381; Ensembl ENSG00000114124; Ensembl ENSG00000185974. Original Kegg Entry Description for “GRK7, GPRK7”: G protein-coupled receptor kinase 7 (EC:2.7.11.14 2.7.11.16) Description for “GRK1, GPRK1, RHOK, RK”: G protein-coupled receptor kinase 1 (EC:2.7.11.14)
- ARRB: symbol qual_ARRB; KEGG hsa:408; KEGG hsa:409; GeneID 408; GeneID 409; OMIM:107940; OMIM:107941; Ensembl ENSG00000137486; Ensembl ENSG00000141480. Original Kegg Entry Description for “ARRB1, ARB1, ARR1”: arrestin, beta 1 Description for “ARRB2, ARB2, ARR2, BARR2, DKFZp686L0365”: arrestin, beta 2
- Mg2+: symbol qual_Mg2; KEGG C00305; CHEBI:18420. Original Kegg Entry Magnesium ion All given names: Magnesium cation Mg2+ Magnesium(2+) Magnesium ion Formula: Mg
- RGS9: symbol qual_RGS9; KEGG hsa:8787; GeneID 8787; OMIM:604067; Ensembl ENSG00000108370; UniProt O75916 RGS9; UniProt A8K1G1; hgnc HGNC:10004. Original Kegg Entry Description for “RGS9, MGC111763, MGC26458, PERRS, RGS9L”: regulator of G-protein signaling 9
- CALM: symbol qual_CALM; KEGG hsa:163688; KEGG hsa:51806; KEGG hsa:801; KEGG hsa:805; KEGG hsa:808; KEGG hsa:810; GeneID 163688; GeneID 51806. Original Kegg Entry Description for “CALML6, CAGLP”: calmodulin-like 6 Description for “CALML5, CLSP”: calmodulin-like 5 Description for “CALM1, CALM2, CALM3, CALML2, CAMI, DD132, PHKD, caM”: calmodulin 1 (phosphorylase kinase, delta) (EC:2.7.11.19) Description for “CALM2, CALM1, CALM3, CAMII, FLJ99410, PHKD, PHKD2”: calmodulin 2 (phosphorylase kinase, delta) (EC:2.7.11.19) Description for “CALM3, CALM1, CALM2, PHKD, PHKD3”: calmodulin 3 (phosphorylase kinase, delta) (EC:2.7.11.19) Description for “CALML3, CLP”: calmodulin-like 3

Logical rules
- cGMP: 
   inputs: GUCY2 (activates)
- GNAT1: 
   inputs: RHO (activates)
- PDE6: 
   inputs: GNAT1 (activates)
- cGMP: 
   inputs: GUCY2 (activates)
- GRK: 
   inputs: RCVRN (inhibits)
- RHO: 
   inputs: ARRB (inhibits)
- GNAT1: 
   inputs: RGS9 (inhibits)
- RHO: 
   inputs: GRK (inhibits)
- Ca2+: 
   inputs: RCVRN (regulates)
- GUCA1: 
   inputs: Ca2+ (regulates)
- CALM: 
   inputs: Ca2+ (regulates)
- GUCA1: 
   inputs: Mg2+ (regulates)
- Ca2+: 
   inputs: RCVRN (regulates)
- CNG: 
   inputs: cGMP (regulates)
- 11-cis-Retinal: 
   inputs: RHO (regulates)
- RHO: 
   inputs: Retinal (regulates)
- CNG: 
   inputs: CALM (inhibits)
- CNG: 
   inputs: cGMP (regulates)
- GUCY2: 
   inputs: GUCA1 (activates)
- GUCY2: 
   inputs: GUCA1 (inhibits)